A biosynthetic gene cluster
Organism: Streptomyces paulus (NCBI taxon 285551)
Biosynthetic class: other
Locus: KJ721164.1
Annotation: completeness unknown, quality questionable.

Genes, in cluster order
- AIE54168.1 (382 aa, + strand): Pau1. predicted role: regulatory
- AIE54169.1 (267 aa, - strand): Pau2
- AIE54170.1 (337 aa, + strand): Pau3
- AIE54171.1 (187 aa, + strand): Pau4. predicted role: regulatory
- AIE54172.1 (173 aa, - strand): Pau5. predicted role: regulatory
- AIE54173.1 (389 aa, + strand): Pau6. predicted role: biosynthetic, additional
- AIE54174.1 (272 aa, + strand): Pau7. predicted role: biosynthetic, additional
- AIE54175.1 (162 aa, - strand): Pau8
- AIE54176.1 (480 aa, + strand): Pau9. predicted role: transport
- AIE54177.1 (709 aa, + strand): Pau10. predicted role: biosynthetic, additional
- AIE54178.1 (325 aa, + strand): Pau11
- AIE54179.1 (345 aa, + strand): Pau12. predicted role: biosynthetic, additional
- AIE54180.1 (286 aa, - strand): Pau13. predicted role: regulatory
- AIE54181.1 (361 aa, + strand): Pau14. predicted role: biosynthetic, additional; domains p450
- AIE54182.1 (426 aa, + strand): Pau15. predicted role: biosynthetic, additional; domains MGT
- AIE54183.1 (461 aa, + strand): Pau16
- AIE54184.1 (389 aa, - strand): Pau17. predicted role: other
- AIE54185.1 (651 aa, - strand): Pau18. predicted role: biosynthetic, additional
- AIE54186.1 (219 aa, - strand): Pau19. predicted role: biosynthetic, additional
- AIE54187.1 (261 aa, - strand): Pau20. predicted role: biosynthetic, additional; domain order PKS_KR
- AIE54188.1 (402 aa, - strand): Pau21
- AIE54189.1 (331 aa, + strand): Pau22. predicted role: biosynthetic, additional; domain order NAD_binding_4
- AIE54190.1 (289 aa, + strand): Pau23. predicted role: biosynthetic, additional; domains NTP_transf_3
- AIE54191.1 (404 aa, + strand): Pau24. predicted role: biosynthetic, additional
- AIE54192.1 (375 aa, + strand): Pau25. predicted role: biosynthetic, additional; domains MGT
- AIE54193.1 (145 aa, + strand): Pau26
- AIE54194.1 (547 aa, - strand): Pau27. predicted role: biosynthetic, additional
- AIE54195.1 (255 aa, + strand): Pau28. predicted role: biosynthetic, additional; domain order PKS_KR
- AIE54196.1 (349 aa, + strand): Pau29. predicted role: biosynthetic; domains ksIII
- AIE54197.1 (380 aa, + strand): Pau30. predicted role: biosynthetic, additional; domains ThiF
- AIE54198.1 (455 aa, - strand): Pau31. predicted role: biosynthetic, additional; domain order Aminotran_5
- AIE54199.1 (290 aa, - strand): Pau32
- AIE54200.1 (496 aa, + strand): Pau33. predicted role: biosynthetic, additional; domains PF00881
- AIE54201.1 (478 aa, + strand): Pau34. predicted role: biosynthetic, additional; domain order AMP-binding
- AIE54202.1 (98 aa, + strand): Pau35
- AIE54203.1 (250 aa, + strand): Pau36
- AIE54204.1 (249 aa, + strand): Pau37
- AIE54205.1 (228 aa, + strand): Pau38. predicted role: biosynthetic, additional; domain order ACPS
- AIE54206.1 (380 aa, + strand): Pau39. predicted role: biosynthetic, additional; domains Acyl-CoA_dh_N, Acyl-CoA_dh_M, Acyl-CoA_dh_1
- AIE54207.1 (156 aa, + strand): Pau40
- AIE54208.1 (527 aa, + strand): Pau41
- AIE54209.1 (345 aa, + strand): Pau42. predicted role: biosynthetic, additional
- AIE54210.1 (257 aa, + strand): Pau43
- AIE54211.1 (220 aa, + strand): Pau44. predicted role: biosynthetic, additional; domains dTDP_sugar_isom
- AIE54212.1 (546 aa, - strand): Pau45
- AIE54213.1 (181 aa, + strand): Pau46
- AIE54214.1 (328 aa, + strand): Pau47
- AIE54215.1 (703 aa, + strand): Pau48. predicted role: biosynthetic, additional
- AIE54216.1 (194 aa, - strand): Pau49. predicted role: biosynthetic, additional; domains NTP_transf_3
- AIE54217.1 (111 aa, + strand): Pau50
- AIE54218.1 (268 aa, - strand): Pau51. predicted role: regulatory
- AIE54219.1 (444 aa, + strand): Pau52
- AIE54220.1 (142 aa, + strand): Pau53

References: PMID 27001601

This cluster makes paulomycin (MIBiG BGC0001731).

Compounds
- paulomycin: C27H34N2O15S, 658.1680 Da; SMILES C/C=C(/C(=O)O[C@@H]1[C@H](OC([C@@H]([C@@H]1O[C@@H]2C[C@H]([C@H]([C@H](O2)C)O)OC)O)C3(CC(=O)C(=C(C3=O)C(=O)O)N)O)COC(=O)C)\N=C=S; bioactivity: antibacterial; database ids pubchem:6450320